MNXR191121: Isocitrate dehydrogenase (NADP+), reversible

Reaction: 2-oxoglutarate + CO2 + NADPH = NADP(+) + isocitrate(3-)
Mass and charge balanced.
EC numbers: 1.1.1.42 (isocitrate dehydrogenase (NADP(+)))

The same reaction in each source database:
- BiGG ICDHhr (Isocitrate dehydrogenase (NADP+), reversible): 2-Oxoglutarate + CO2 CO2 + Nicotinamide adenine dinucleotide phosphate - reduced = Isocitrate + Nicotinamide adenine dinucleotide phosphate
- BiGG ICDHym (Isocitrate dehydrogenase NADP): 2-Oxoglutarate + CO2 CO2 + Nicotinamide adenine dinucleotide phosphate - reduced = Isocitrate + Nicotinamide adenine dinucleotide phosphate
- BiGG ICDHyp (Isocitrate dehydrogenase NADP): 2-Oxoglutarate + CO2 CO2 + Nicotinamide adenine dinucleotide phosphate - reduced = Isocitrate + Nicotinamide adenine dinucleotide phosphate
- BiGG ICDHyr (Isocitrate dehydrogenase (NADP)): 2-Oxoglutarate + CO2 CO2 + Nicotinamide adenine dinucleotide phosphate - reduced = Isocitrate + Nicotinamide adenine dinucleotide phosphate
- KEGG R00267 (isocitrate:NADP+ oxidoreductase (decarboxylating)): Isocitrate + NADP+ <=> 2-Oxoglutarate + CO2 + NADPH + H+
- SABIO-RK 269: NADP+ + Isocitrate = H+ + NADPH + CO2 + 2-Oxoglutarate
- ModelSEED rxn00198 (Isocitrate:NADP+ oxidoreductase (decarboxylating); Isocitrate dehydrogenase (NADP+); R00267; isocitrate dehydrogenase (NADP); isocitrate dehydrogenase (nadp+); isocitratedehydrogenase-NADP): NADP + Isocitrate = NADPH + CO2 + 2-Oxoglutarate
- ModelSEED rxn30399 (Isocitrate dehydrogenase (NADP+); ICDHym; Isocitrate:NADP+ oxidoreductase (decarboxylating); isocitrate dehydrogenase (NADP); isocitrate dehydrogenase (nadp+); isocitratedehydrogenase-NADP): NADP + Isocitrate = NADPH + CO2 + 2-Oxoglutarate
- ModelSEED rxn30400 (Isocitrate dehydrogenase (NADP+); ICDHyp; Isocitrate:NADP+ oxidoreductase (decarboxylating); isocitrate dehydrogenase (NADP); isocitrate dehydrogenase (nadp+); isocitratedehydrogenase-NADP): NADP + Isocitrate = NADPH + CO2 + 2-Oxoglutarate
- ModelSEED rxn33806 (Isocitrate dehydrogenase (NADP+); Isocitrate:NADP+ oxidoreductase (decarboxylating); isocitrate dehydrogenase (NADP); isocitrate dehydrogenase (nadp+); isocitratedehydrogenase-NADP; rxn415_p): NADP + Isocitrate = NADPH + CO2 + 2-Oxoglutarate
- VMH ICDHy: Nicotinamide adenine dinucleotide phosphate + Isocitrate => Nicotinamide adenine dinucleotide phosphate - reduced + 2-Oxoglutarate + Carbon dioxide
- VMH ICDHyp: Nicotinamide adenine dinucleotide phosphate + Isocitrate => 2-Oxoglutarate + Carbon dioxide + Nicotinamide adenine dinucleotide phosphate - reduced
- VMH ICDHyr: Nicotinamide adenine dinucleotide phosphate + Isocitrate => Nicotinamide adenine dinucleotide phosphate - reduced + Carbon dioxide + 2-Oxoglutarate
- VMH ICDHyrm: Nicotinamide adenine dinucleotide phosphate + Isocitrate => Nicotinamide adenine dinucleotide phosphate - reduced + 2-Oxoglutarate + Carbon dioxide
